aminoacyl tRNA synthase complex-interacting multifunctional protein 2
KEGG ortholog K15438
Symbol: AIMP2

Diseases:
- Hypomyelinating leukodystrophy (H00679)

Functional classification:
- KEGG Orthology (KO) > Brite Hierarchies > Protein families: genetic information processing > Transfer RNA biogenesis
- Transfer RNA biogenesis > Eukaryotic type > Aminoacyl-tRNA synthetases (AARSs) > Multi-aminoacyl-tRNA synthetase complex (MSC)

Genes in model organisms:
- Homo sapiens (human): AIMP2
- Mus musculus (house mouse): Aimp2
- Drosophila melanogaster (fruit fly): AIMP2
- Rattus norvegicus (rat): Aimp2
- Danio rerio (zebrafish): aimp2

References:
- Ko HS et al. Accumulation of the authentic parkin substrate aminoacyl-tRNA synthetase cofactor, p38/JTV-1, leads to catecholaminergic cell death. J Neurosci 25:7968-78 (2005) doi:10.1523/JNEUROSCI.2172-05.2005
